# Chemokine: CC
Organism: Homo sapiens
Source: ICELLNET v2

Ligand -> receptor pairs (+ joins subunits):
- CCL11 -> ACKR1 (PMID 22633458)
- CCL13 -> ACKR1 (PMID 22633458)
- CCL14 -> ACKR1 (PMID 22633458)
- CCL17 -> ACKR1 (PMID 22633458)
- CCL2 -> ACKR1 (PMID 22633458)
- CCL5 -> ACKR1 (PMID 22633458)
- CCL11 -> ACKR2 (PMID 22633458)
- CCL13 -> ACKR2 (PMID 22633458)
- CCL14 -> ACKR2 (PMID 22633458)
- CCL17 -> ACKR2 (PMID 22633458)
- CCL2 -> ACKR2 (PMID 22633458)
- CCL22 -> ACKR2 (PMID 22633458)
- CCL23 -> ACKR2 (PMID 22633458)
- CCL24 -> ACKR2 (PMID 22633458)
- CCL3 -> ACKR2 (PMID 22633458)
- CCL3L1 -> ACKR2 (PMID 22633458)
- CCL4 -> ACKR2 (PMID 22633458)
- CCL4L1 -> ACKR2 (PMID 22633458)
- CCL5 -> ACKR2 (PMID 22633458)
- CCL7 -> ACKR2 (PMID 22633458)
- CCL8 -> ACKR2 (PMID 22633458)
- CCL19 -> ACKR4 (PMID 22633458)
- CCL21 -> ACKR4 (PMID 22633458)
- CCL25 -> ACKR4 (PMID 22633458)
- CCL15 -> CCR1 (PMID 9346309)
- CCL14 -> CCR1 (PMID 22633458)
- CCL16 -> CCR1 (PMID 22633458)
- CCL23 -> CCR1 (PMID 22633458)
- CCL3 -> CCR1 (PMID 22633458)
- CCL3L1 -> CCR1 (PMID 22633458)
- CCL5 -> CCR1 (PMID 22633458)
- CCL7 -> CCR1 (PMID 22633458)
- CCL8 -> CCR1 (PMID 22633458)
- CCL26 -> CCR1 (PMID 22633458, 15039444)
- CCL27 -> CCR10 (PMID 22633458)
- CCL28 -> CCR10 (PMID 22633458)
- CCL11 -> CCR2 (PMID 22633458)
- CCL13 -> CCR2 (PMID 22633458)
- CCL16 -> CCR2 (PMID 22633458)
- CCL2 -> CCR2 (PMID 22633458)
- CCL26 -> CCR2 (PMID 22633458)
- CCL7 -> CCR2 (PMID 22633458)
- CCL8 -> CCR2 (PMID 22633458)
- CCL15 -> CCR3 (PMID 9346309)
- CCL11 -> CCR3 (PMID 22633458)
- CCL13 -> CCR3 (PMID 22633458)
- CCL14 -> CCR3 (PMID 22633458)
- CCL24 -> CCR3 (PMID 22633458)
- CCL26 -> CCR3 (PMID 22633458)
- CCL28 -> CCR3 (PMID 22633458)
- CCL3L1 -> CCR3 (PMID 22633458)
- CCL5 -> CCR3 (PMID 22633458)
- CCL7 -> CCR3 (PMID 22633458)
- CCL18 -> CCR3 (PMID 22633458, 23999500)
- CCL8 -> CCR3 (PMID 24218476, 29281969)
- CCL22 -> CCR4 (PMID 22633458)
- CCL17 -> CCR4 (PMID 22633458, 10540332)
- CCL5 -> CCR4 (PMID 24218476, 12270118)
- CCL11 -> CCR5 (PMID 22633458)
- CCL14 -> CCR5 (PMID 22633458)
- CCL16 -> CCR5 (PMID 22633458)
- CCL3 -> CCR5 (PMID 22633458)
- CCL3L1 -> CCR5 (PMID 22633458)
- CCL4 -> CCR5 (PMID 22633458)
- CCL5 -> CCR5 (PMID 22633458)
- CCL8 -> CCR5 (PMID 22633458)
- CCL7 -> CCR5 (PMID 10477718, 22633458)
- CCL26 -> CCR5 (PMID 22633458, 15039444)
- CCL20 -> CCR6 (PMID 22633458)
- CCL19 -> CCR7 (PMID 22633458)
- CCL21 -> CCR7 (PMID 22633458)
- CCL1 -> CCR8 (PMID 9207005)
- CCL16 -> CCR8 (PMID 22633458)
- CCL18 -> CCR8 (PMID 23999500)
- CCL25 -> CCR9 (PMID 22633458)
- RARRES2 -> CCRL2 (PMID 14675762)
- CCL19 -> CCRL2 (PMID 22633458)
- CCL26 -> CX3CR1 (PMID 22633458, 20974991)
- CCL11 -> CXCR3 (PMID 22633458)
- CCL23 -> FPR2 (PMID 22633458)
- CCL16 -> HRH4 (PMID 15265943)
- CCL18 -> PITPNM3 (PMID 22633458)

Ligand-side genes: CCL1 (C-C motif chemokine 1); CCL11 (Eotaxin); CCL13 (C-C motif chemokine 13); CCL14 (C-C motif chemokine 14); CCL15 (C-C motif chemokine 15); CCL16 (C-C motif chemokine 16); CCL17 (C-C motif chemokine 17); CCL18 (C-C motif chemokine 18); CCL19 (C-C motif chemokine 19); CCL2 (C-C motif chemokine 2); CCL20 (C-C motif chemokine 20); CCL21 (C-C motif chemokine 21); CCL22 (C-C motif chemokine 22); CCL23 (C-C motif chemokine 23); CCL24 (C-C motif chemokine 24); CCL25 (C-C motif chemokine 25); CCL26 (C-C motif chemokine 26); CCL27 (C-C motif chemokine 27); CCL28 (C-C motif chemokine 28); CCL3 (C-C motif chemokine 3); CCL3L1 (C-C motif chemokine 3-like 1); CCL4 (C-C motif chemokine 4); CCL4L1 (C-C motif chemokine 4-like); CCL5 (C-C motif chemokine 5); CCL7 (C-C motif chemokine 7); CCL8 (C-C motif chemokine 8); RARRES2 (Retinoic acid receptor responder protein 2)
Receptor genes: ACKR1 (Atypical chemokine receptor 1); ACKR2 (Atypical chemokine receptor 2); ACKR4 (Atypical chemokine receptor 4); CCR1 (C-C chemokine receptor type 1); CCR10 (C-C chemokine receptor type 10); CCR2 (C-C chemokine receptor type 2); CCR3 (C-C chemokine receptor type 3); CCR4 (C-C chemokine receptor type 4); CCR5 (C-C chemokine receptor type 5); CCR6 (C-C chemokine receptor type 6); CCR7 (C-C chemokine receptor type 7); CCR8 (C-C chemokine receptor type 8); CCR9 (C-C chemokine receptor type 9); CCRL2 (C-C chemokine receptor-like 2); CX3CR1 (CX3C chemokine receptor 1); CXCR3 (C-X-C chemokine receptor type 3); FPR2 (N-formyl peptide receptor 2); HRH4 (Histamine H4 receptor); PITPNM3 (Membrane-associated phosphatidylinositol transfer protein 3)